N-dichlorofluoromethylthio-N',N'-dimethyl-N-p-tolylsulfamide
Mus musculus, Comparative Toxicogenomics Database, MeSH C070021

N-dichlorofluoromethylthio-N',N'-dimethyl-N-p-tolylsulfamide results in increased expression of mRNA:
- Cebpa, Slc2a4 (PMID 34801515)

N-dichlorofluoromethylthio-N',N'-dimethyl-N-p-tolylsulfamide binds to protein:
- Nr3c1 (PMID 15755314)

Interactions in context:
- N-dichlorofluoromethylthio-N',N'-dimethyl-N-p-tolylsulfamide inhibits the reaction [Hydrocortisone results in increased expression of TSC22D3 mRNA] (PMID 26647222)
